fumigatonoid B = fumigatonoid C
Rhea reaction RHEA:67100

Left side:
- fumigatonoid B: CHEBI:167688; formula C25H36O8, charge 0; SMILES C[C@H]1CC[C@H]2C(C)(C)OC(=O)CC[C@@]23COO[C@@]24O[C@@]13C[C@]2(C)[C@@H](C)[C@H]1C(=O)O[C@]4(C)[C@H]1O
Right side:
- fumigatonoid C: CHEBI:167689; formula C25H36O8, charge 0; SMILES C[C@H]1CC[C@H]2C(C)(C)OC(=O)CC[C@@]23CO[C@]24O[C@]5(C)OC(=O)[C@@H]([C@@H]5O)[C@H](C)[C@@]2(C)C[C@]13O4
Reaction SMILES (left to right): [H][C@]12C(=O)O[C@](C)([C@H]1O)[C@@]13OOC[C@]45CCC(=O)OC(C)(C)[C@]4([H])CC[C@H](C)[C@]5(C[C@]1(C)[C@H]2C)O3>>[H][C@@]12C(=O)O[C@@](C)(O[C@@]34OC[C@]56CCC(=O)OC(C)(C)[C@]5([H])CC[C@H](C)[C@]6(C[C@]3(C)[C@H]1C)O4)[C@H]2O
Status: approved, chemically balanced.

Enzymes curated in Swiss-Prot (1 proteins, 1 organisms):
- Aspergillus novofumigatus (strain IBT 16806): nvfE, Fumigatonoid B endoperoxide isomerase nvfE (A0A2I1BSW6; physiological direction left-to-right; experimental; PMID:29968715)

Literature: PMID:29968715
